Organism: Pseudomonas aeruginosa PAO1
Location: Unknown
General function: transport
Specific function: transporter activity

Gene Ontology:
Function: transporter activity
Process: transport

Protein: hypothetical protein (PA3959)